Receptor: CD59
Organism: Homo sapiens
Protein name: CD59 glycoprotein

Ligands in cell-cell communication lists:
- C9 (Complement component C9): listed by ConnectomeDB2025; PMID 16844690
- CD2 (T-cell surface antigen CD2): listed by ConnectomeDB2025; most lists have ligand and receptor the other way round; PMID 1385156